Curated chemical-gene interactions, Comparative Toxicogenomics Database
Organism: Cricetulus griseus

The compound results in increased activity of protein:
- CAT, GSR (PMID 22872140)

Compound: Ditiocarb (MeSH D004050)
